Pathway figure: The purine nucleotide degradation pathway in the CNS
Paper: Integrated use of LC/MS/MS and LC/Q-TOF/MS targeted metabolomics with automated label-free microscopy for quantification of purine metabolites in cultured mammalian cells. S. Eric Nybo, et al. Purinergic Signal. 2019 Mar;15(1):17-25. PMC6439090, F1

Caption: The purine nucleotide degradation pathway in the CNS. ATP (1) is an extracellular signaling molecule that is metabolized to ADP (2) and AMP (3) by various ectonucleosidases. 3 is metabolized by 5′-nucleotidase to form adenosine (4), which is taken up into the cell by nucleoside transporters. Adenosine (4) is a neuromodulator that exhibits anti-inflammatory effects. 4 is converted to inosine (5) via the action of adenosine deaminase. Accumulation of 5 is associated with worsening PD and disruption of the purine metabolic pathway. In addition, 4 can be rapidly phosphorylated to 3 by adenosine kinase. Nucleoside phosphorylase catalyzes de-ribosylation of 5 to hypoxanthine. Xanthine oxidase converts hypoxanthine to xanthine and uric acid (6), which is an antioxidant and is correlated with decreased PD progression
